RAPGEF1: pathway-derived functional interactions
Reactome functional interaction network. Organism: Homo sapiens.

RAPGEF1 acts on [activation, catalysis] RAP1A, RAP1B.
RAPGEF1 acts on [activation] RHOQ.
RAPGEF1 acts on [catalysis] HRAS, KRAS, NRAS, RAP2A, RAP2B, RAP2C.
RAPGEF1 is acted on by [activation, same complex, shared input] BCAR1, CRK, CRKL, GAB1, HGF, MET.
RAPGEF1 is acted on by [activation] FYN, LRP8, PTK2, RELN, SRC, VLDLR, YES1.
RAPGEF1 is acted on by [expression control] EP300.
RAPGEF1 is functionally linked, without direction, to [same complex, shared input] CBL, DAB1, EPO, EPOR, FRS2, FRS3, GAB2, GRB2, IRS2, JAK2, LYN, NGF, NTRK1, PDGFA, PDGFB, PDGFRA, PDGFRB, PTPN11, SH2B2, SHC1, SORBS1, SOS1, VAV1.